Category: Parathyroid Adenoma
Organism: Homo sapiens
Source: DisGeNet, disease

Members (4):
CDC73, CDKN1B, CTNNB1, MEN1